MNXR153983: 3-oxoacyl-[acyl-carrier-protein] synthase (n-C12:0)

Reaction: 3-oxododecanoyl-acp + CO2 + acyl carrier protein = carboxyacetyl-[acyl-carrier protein] + Decanoyl-ACP (n-C10:0ACP)
Not balanced or not checked.
Compounds:
- 3-oxododecanoyl-acp (MNXM1091921; biggM:3oxddACP)
- CO2 (MNXM13; chebi:16526), CO2, charge 0, SMILES O=C=O
- acyl carrier protein (named as in the source reaction)
- carboxyacetyl-[acyl-carrier protein] (MNXM731937; chebi:17330), C3H3O3S*, charge 0, SMILES [*]SC(=O)CC(=O)O
- Decanoyl-ACP (n-C10:0ACP) (MNXM90236; biggM:dcaACP)

The same reaction in each source database:
- BiGG 3OAS120_2 (3-oxoacyl-[acyl-carrier-protein] synthase (n-C12:0)): Acyl carrier protein + CO2 CO2 + 3-oxododecanoyl-acp = Decanoyl-ACP (n-C10:0ACP) + H+ + Malonyl-[acyl-carrier protein]
